EC 1.3.5.1: succinate dehydrogenase (BRENDA) (part 2 of 12)

Crowe, B.A.; Owen, P.; Patil, D.S.; Cammack, R. Characterization of succinate dehydrogenase from Micrococcus luteus (lysodeikticus) by electron-spin-resonance spectroscopy (1983), Eur. J. Biochem., 137, 191-196.
Organisms: Micrococcus luteus
Protein: lysodeikticus, succinate dehydrogenase
Cofactors: measurement of the redox potentials of the sulfur-centers; the enzyme contains iron-sulfur centers
Metals and ions: Fe (non-heme iron, types of Fe-S clusters: 2Fe-2S, bound to Ip: iron-sulfur protein subunit, smaller subunit); Fe (4Fe-4S, bound to Fp subunit or bridging between Ip and Fp subunits)

Lemire, B.D.; Robinson, J.J.; Weiner, J.H. Identification of membrane anchor polypeptides of Escherichia coli fumarate reductase (1982), J. Bacteriol., 152, 1126-1131.
Organisms: Escherichia coli
Protein: fumarate reductase
Substrates and products: the complex can be degraded to form EC 1.3.99.1, which no longer reacts with ubiquinone but acts with other electron acceptors
Subunits: dimer (two additional polypeptides of 14000 and 15000 are necessary for the two large subunits to associate with the membrane)

Burke, J.J.; Siedow, J.N.; Moreland, D.E. Succinate dehydrogenase. A partial purification from mung bean hypocotyls and soybean cotyledons (1982), Plant Physiol., 70, 1577-1581.
Organisms: Glycine max, Vigna radiata
Protein: soybean, succinate dehydrogenase [Glycine max]; mung bean, succinate dehydrogenase [Vigna radiata]
Substrates and products: succinate + ubiquinone -> fumarate + ubiquinol [Glycine max, Vigna radiata]
Cofactors: cytochrome b [Glycine max, Vigna radiata]; cytochrome b-560 [Glycine max, Vigna radiata]; the enzyme contains iron-sulfur centers [Glycine max, Vigna radiata]
Metals and ions: Fe [Glycine max, Vigna radiata]
Inhibitors (-): malonate [Glycine max, Vigna radiata]; oxaloacetate [Glycine max, Vigna radiata]
Ki: 0.00034 mM for oxaloacetate [Vigna radiata]; 0.00115 mM for oxaloacetate [Glycine max]; 0.0218 mM for malonate [Vigna radiata]; 0.0246 mM for malonate [Glycine max]
Localisation: mitochondrion (inner membrane) [Glycine max, Vigna radiata]
Source tissue: cotyledon [Glycine max]; hypocotyl [Vigna radiata]
Subunits: tetramer (1 * 67000 + 1 * 30000 + 1 * 15000 + 1 * 13000, SDS-PAGE) [Glycine max, Vigna radiata]
Molecular weight: 13000 Da (1 * 67000 + 1 * 30000 + 1 * 15000 + 1 * 13000, SDS-PAGE) [Glycine max, Vigna radiata]; 15000 Da (1 * 67000 + 1 * 30000 + 1 * 15000 + 1 * 13000, SDS-PAGE) [Glycine max, Vigna radiata]; 30000 Da (1 * 67000 + 1 * 30000 + 1 * 15000 + 1 * 13000, SDS-PAGE) [Glycine max, Vigna radiata]; 67000 Da (1 * 67000 + 1 * 30000 + 1 * 15000 + 1 * 13000, SDS-PAGE) [Glycine max, Vigna radiata]
pH optimum: 7-7.5 [Glycine max, Vigna radiata]
Thermal stability: 4 °C (enzyme activity remains constant for up to 5 h) [Glycine max, Vigna radiata]; 25 °C (62% loss of activity within 1 h) [Glycine max, Vigna radiata]
Storage: 4°C, N2-atmosphere [Glycine max, Vigna radiata]
Oxidation stability: O2, 22% loss of activity during solublization period, only 3% loss if solubilization is performed under Ar [Glycine max, Vigna radiata]
Purification: partial, complex II preparation, using Triton X-100 extraction followed by ammonium sulfate precipitation [Glycine max, Vigna radiata]

Hederstedt, L.; Rutberg, L. Succinate dehydrogenase - a comparative review (1981), Microbiol. Rev., 45, 542-555.
Organisms: Bacillus subtilis, Bos taurus, Cereibacter sphaeroides, Escherichia coli, Rhodospirillum rubrum, Micrococcus luteus, Saccharomyces cerevisiae
Protein: succinate dehydrogenase [Bacillus subtilis, Bos taurus, Cereibacter sphaeroides, Escherichia coli, Rhodospirillum rubrum]; lysodeikticus, succinate dehydrogenase [Micrococcus luteus]
Substrates and products: the complex can be degraded to form EC 1.3.99.1, which no longer reacts with ubiquinone but acts with other electron acceptors [Bacillus subtilis, Escherichia coli, Bos taurus, Cereibacter sphaeroides, Micrococcus luteus, Rhodospirillum rubrum]
Specific activity: overview on determination of activity [Bacillus subtilis, Escherichia coli, Saccharomyces cerevisiae, Bos taurus, Cereibacter sphaeroides, Micrococcus luteus, Rhodospirillum rubrum]
Localisation: cell membrane [Bacillus subtilis, Escherichia coli, Cereibacter sphaeroides, Micrococcus luteus, Rhodospirillum rubrum]; mitochondrion (matrix side) [Bos taurus]
Subunits: overview on structure, orientation in membranes and genetics [Bacillus subtilis, Escherichia coli, Saccharomyces cerevisiae, Bos taurus, Cereibacter sphaeroides, Micrococcus luteus, Rhodospirillum rubrum]

Kr๖ger, A.; Dorrer, E.; Winkler, E. The orientation of the substrate sites of formate dehydrogenase and fumarate reductase in the membrane of Vibrio succinogenes (1980), Biochim. Biophys. Acta, 589, 118-136.
Organisms: Wolinella succinogenes
Substrates and products: fumarate + anthrahydroquinonesulfonate -> succinate + anthraquinonesulfonate
Inhibitors (-): 4-Chloromercuriphenyl sulfonate (inhibits the succinate oxidation by cell-derived particles)
Localisation: cytoplasmic membrane (the substrate and the dye-reactive sites of the enzyme face the inside of the cytoplasmic membrane)

Yu, C.A.; Yu, L. Isolation and properties of a mitochondrial protein that converts succinate dehydrogenase into succinate-ubiquinone oxidoreductase (1980), Biochemistry, 19, 3579-3585.
Organisms: Bos taurus
Protein: succinate dehydrogenase
Source tissue: heart
Subunits: tetramer (heart, succinate dehydrogenase, SDS-PAGE)
Purification: isolation from the soluble cytochrome b-c1 complex of the mitochondrial protein, which converts soluble succinate dehydrogenase into succinate-ubiquinone oxidoreductase using two different methods, method 1: treatment with Triton X-100 in the presence of urea, column chromatography on calcium phosphate and ammonium sulfate fractionation, method 2: ammonium acetate fractionation in the presence of deoxycholate, ammonium sulfate fractionation in the presence of urea, and differential centrifugation

Hederstedt, L.; Holmgren, E.; Rutberg, L. Characterization of a succinate dehydrogenase complex solubilized from the cytoplasmic membrane of Bacillus subtilis with the nonionic detergent Triton X-100 (1979), J. Bacteriol., 138, 370-376.
Organisms: Bacillus subtilis
Protein: succinate dehydrogenase
Substrates and products: the complex can be degraded to form EC 1.3.99.1, which no longer reacts with ubiquinone but acts with other electron acceptors
Subunits: dimer (1 * 65000 (flavoprotein) + 1 * 28000 (ironprotein) + 19000 (cytochrome protein, membrane anchor), precipitation of radiolabeled protein with specific antibody and SDS-PAGE)
Molecular weight: 28000 Da (1 * 65000 (flavoprotein) + 1 * 28000 (ironprotein) + 19000 (cytochrome protein, membrane anchor), precipitation of radiolabeled protein with specific antibody and SDS-PAGE); 65000 Da (1 * 65000 (flavoprotein) + 1 * 28000 (ironprotein) + 19000 (cytochrome protein, membrane anchor), precipitation of radiolabeled protein with specific antibody and SDS-PAGE)

Ziegler, D.; Rieske, J.S. Preparation and properties of succinate dehydrogenase-coenzyme Q reductase (Complex II) (1967), Methods Enzymol., 10, 231-235.
Organisms: Bos taurus
Protein: succinate dehydrogenase
Substrates and products: reduction of coenzyme Q and analogues, coenzyme Q2 is the most efficient electron acceptor, coenzyme Q10 in substrate quantities when supplemented with Triton X-100 and a lipid extract is about 75% as efficient as coenzyme Q2; succinate + ubiquinone -> fumarate + ubiquinol
Cofactors: cytochrome b; FAD; the enzyme contains 18-20% lipid by weight protein
Metals and ions: Fe
Inhibitors (-): 2-Thenoyltrifluoroacetone (97% inhibition at 0.1 mM); 4-Chloromercuriphenyl sulfonate; CN-
Specific activity: 56 µmol/min/mg
Source tissue: heart
Storage: -20°C, 1-2 weeks
Purification: using ammonium sulfate fractionation, solvent extraction and deoxycholate-ammonium sulfate extraction

Tushurashvili, P.R.; Gavrikova, E.V.; Ledenev, A.N.; Vinogradov, A.D. Studies on the succinate dehydrogenating system. Isolation and properties of the mitochondrial succinate-ubiquinone reductase (1985), Biochim. Biophys. Acta, 809, 145-159.
Organisms: Bos taurus
Protein: succinate dehydrogenase
Substrates and products: succinate + 2,3-dimethoxy-5-methyl-6-geranyl-1,4-benzoquinone -> fumarate + 2,3-dimethoxy-5-methyl-6-geranyl-1,4-benzoquinol; succinate + ubiquinone -> fumarate + ubiquinol
Cofactors: cytochrome b; cytochrome b-560; FAD; the enzyme contains acid-labile sulfides; ubiquinone
Metals and ions: Fe
Inhibitors (-): 2-Thenoyltrifluoroacetone; carboxin (Q2-mediated Wurster's blue reduction: 90% inhibition at 0.02 mM, Q0-mediated Wurster's blue reduction: 75% inhibition at 0.02 mM, Q1-mediated Wurster's blue reduction: 88% inhibition at 0.02 mM, Q6-mediated Wurster's blue reduction: 50% inhibition at 0.02 mM); fumarate; malonate
Ki: 0.00025 mM for malonate; 0.001 mM for carboxin; 0.008 mM for 2-Thenoyltrifluoroacetone; 0.04 mM for fumarate
KM: 0.0005 mM for ubiquinone-2; 0.02 mM for succinate
kcat: 83.3-150 s-1 for succinate (based on FAD content, dependency on assay temperature)
Specific activity: 28-54 µmol/min/mg (depending on assay temperature)
Source tissue: heart
Subunits: tetramer (heart, succinate dehydrogenase, SDS-PAGE)
pH optimum: 6
pH stability: 5-8 (inactivation below pH 5, stable for about 20 h without loss of activity at pH 6.0 in the presence of 0.1% Triton X-100)
Storage: liquid N2 or -20°C, pH 6.0, presence of 0.1% Triton X-100
Purification: using urea washing, Triton X-100 extraction, cholate-ammonium sulfate extraction, calcium phosphate gel and ammonium sulfate precipitation

Yao, Y.; Wakabayashi, S.; Matsubara, H.; Yu, L.; Yu, C.A. Amino acid sequence of the iron-sulfur protein subunit of beef heart succinate dehydrogenase (1986), Iron-Sulfur Protein Research (Matsubara, H. , Katsube, Y. , Wada, K. , eds. ) Japan Sci. Soc. press, Tokyo, Springer-Verlag, Berlin, , 204-244.
Organisms: Bos taurus
Subunits: tetramer amino acid sequence of Ip subunit
Organism: succinate dehydrogenase

Grivennikova, V.G.; Gavrikova, E.V.; Timoshin, A.A.; Vinogradov, A.D. Fumarate reductase activity of bovine heart succinate-ubiquinone reductase. New assay system and overall properties of the reaction (1993), Biochim. Biophys. Acta, 1140, 282-292.
Organisms: Bos taurus
Protein: fumarate reductase
Substrates and products: succinate + ubiquinone <=> fumarate + ubiquinol
Inhibitors (-): 4-Chloromercuriphenyl sulfonate (inhibitor of the succinate-ubiquinone reductase reaction); carboxin (15% inhibition of the succinate-ubiquinone reductase and of the quinol-fumarate reductase reaction, competitive inhibition with quinone or quinol); oxaloacetate (at 0.0006 mM: 20% inhibition of the succinate-ubiquinone reductase reaction and no inhibition of the fumarate reductase reaction, at 0.006 mM: 80% inhibition of fumarate reductase reaction)
Ki: 0.002 mM for carboxin (succinate oxidation); 0.003 mM for carboxin (fumarate reduction)
KM: 0.025 mM for fumarate (fumarate reduction, Km of fumarate does not depend on concentration of quinol); 0.03 mM for succinate (fumarate reduction); 0.13 mM for succinate (succinate oxidation, determined at 0.01 mM ubiquinone-2); 0.15 mM for fumarate (succinate oxidation)
Source tissue: heart

Saruta, F.; Kuramochi, T.; Nakamura, K.; Takamiya, S.; Yu, Y.; Aoki, T.; Sekimizu, K.; Kojima, S.; Kita, K. Stage-specific isoforms of complex II (succinate-ubiquinone oxidoreductase) in mitochondria from the parasitic nematode, Ascaris suum (1995), J. Biol. Chem., 270, 928-932.
Organisms: Ascaris suum
Protein: succinate dehydrogenase; fumarate reductase
Natural substrates and products: complex II from mitochondria of the adult parasitic nematode exhibits a high fumarate reductase activity and plays a key role in the anaerobic electron transport observed in these organelles; succinate + ubiquinone -> fumarate + ubiquinol
Substrates and products: fumarate reductase activity of larval complex II is less than 3% of that of adult enzyme, complex II of adult nematode functions in the reverse direction as a fumarate reductase rather than as a succinate dehydrogenase; succinate + ubiquinone -> fumarate + ubiquinol (the succinate dehydrogenase activity of mitochondria in adults and larvae are comparable)
Inhibitors (-): 2-Thenoyltrifluoroacetone (15% inhibition of succinate dehydrogenase activity of larval and adult complex II at 0.1 mM); carboxin (15% inhibition of succinate dehydrogenase activity of larval and adult complex II at 0.001 mM)
KM: 0.003 mM for ubiquinone-1 (larval and adult complex II); 0.143 mM for fumarate (complex II from adult nematode); 0.153 mM for succinate (complex II from larvae); 0.455 mM for fumarate (complex II from larvae); 0.608 mM for succinate (complex II from adult nematode)
Specific activity: 0.706 µmol/min/mg (complex II from larvae, fumarate reductase activity); 3.53 µmol/min/mg (complex II from adult nematode, succinate dehydrogenase activity); 4.28 µmol/min/mg (complex II from larvae, succinate dehydrogenase activity); 28.9 µmol/min/mg (complex II from adult nematode, fumarate reductase activity)
Localisation: mitochondrion (of the adult parasitic nematode and of free living second stage larvae)
Source tissue: muscle
Molecular weight: 120000 Da (larval and adult complex II, non-denaturating PAGE)
Purification: using solubilization with sucrose monolaurate and column chromatography on DEAE-cellulose

Haegerhaell, C.; Sled, V.; Hederstedt, L.; Ohnishi, T. The trinuclear iron-sulfur cluster S3 in Bacillus subtilis succinate:menaquinone reductase; effects of a mutation in the putative cluster ligation motif on enzyme activity and EPR properties (1995), Biochim. Biophys. Acta, 1229, 356-362.
Organisms: Bacillus subtilis
Protein: succinate dehydrogenase
Substrates and products: succinate + 2,3-dimethoxy-5-methyl-6-(3,7-dimethyl-2,6-octadienyl)-1,4-benzoquinone -> fumarate + 2,3-dimethoxy-5-methyl-6-(3,7-dimethyl-2,6-octadienyl)-1,4-benzoquinol
Cofactors: analysis of the functional role of the trinuclear cluster S3 in the enzyme by introducing a fourth cysteine residue into the putative ligation motif to that cluster; the enzyme contains iron-sulfur centers
Inhibitors (-): 2-(n-heptyl)-4-hydroxy-quinoline N-oxide
Ki: 0.0004 mM for 2-(n-heptyl)-4-hydroxy-quinoline N-oxide (inhibitor of the activity of mutant and wild-type enzyme)
Variants: S214C/Q215G (substitution in the IP subunit, mutant is enzymatically impaired and less stable than wild-type)

Yang, Y.; Wang, H.R.; Xu, J.X.; Zhou, H.M. Kinetics of modification of the mitochondrial succinate-ubiquinone reductase by 5,5'-dithiobis-(2-nitro-benzoic acid) (1996), J. Protein Chem., 15, 169-176.
Organisms: Bos taurus
Protein: succinate dehydrogenase
Inhibitors (-): 5,5'-dithiobis(2-nitro-benzoic acid) (inactivates, conformation-change type inhibition, the presence of the substrate provides marked protection)
KM: 1.5 mM for succinate
Source tissue: heart
Purification: succinate-ubiquinone reductase obtained from resolution of succinate-cytochrome c reductase using hydroxyapatite and ammonium sulfate fractionation

Janssen, S.; Schafer, G.; Anemuller, S.; Moll, R. A succinate dehydrogenase with novel structure and properties from the hyperthermophilic archaeon Sulfolobus acidocaldarius: genetic and biophysical characterization (1997), J. Bacteriol., 179, 5560-5569.
Organisms: Sulfolobus acidocaldarius, Sulfolobus acidocaldarius DSM 639
Protein: sdhA (P77943), sdhB (P77944), sdhC (P77945), dshD (P77946) (P77943: subunit sdhA (flavoprotein subunit), P77944: subunit sdhB, P77945: subunit sdhC, P77946: subunit sdhD) [Sulfolobus acidocaldarius, Sulfolobus acidocaldarius DSM 639]
Function: physiological function (the enzyme is involved in electron transfer via the respiratory chain) [Sulfolobus acidocaldarius]
Subunits: x * 63075 (flavoprotein subunit SdhA) + x * 36471 (iron-sulfur protein SdhB) + x * 32205 (subunit SdhC) + x * 14080 (subunit SdhD). Subunit SdhA and SdhB show characteristic sequence similarities to the succinate dehydrogenases and fumarate reductases of other organisms, while the SdhC and SdhD subunits, thought to form the membrane-anchoring domain, lack typical transmembrane alpha-helical regions present in all other succinate:quinone reductases and quinol:fumarate reductases [Sulfolobus acidocaldarius]
Molecular weight: 14080 Da (x * 63075 (flavoprotein subunit SdhA) + x * 36471 (iron-sulfur protein SdhB) + x * 32205 (subunit SdhC) + x * 14080 (subunit SdhD). Subunit SdhA and SdhB show characteristic sequence similarities to the succinate dehydrogenases and fumarate reductases of other organisms, while the SdhC and SdhD subunits, thought to form the membrane-anchoring domain, lack typical transmembrane alpha-helical regions present in all other succinate:quinone reductases and quinol:fumarate reductases) [Sulfolobus acidocaldarius]; 32205 Da (x * 63075 (flavoprotein subunit SdhA) + x * 36471 (iron-sulfur protein SdhB) + x * 32205 (subunit SdhC) + x * 14080 (subunit SdhD). Subunit SdhA and SdhB show characteristic sequence similarities to the succinate dehydrogenases and fumarate reductases of other organisms, while the SdhC and SdhD subunits, thought to form the membrane-anchoring domain, lack typical transmembrane alpha-helical regions present in all other succinate:quinone reductases and quinol:fumarate reductases) [Sulfolobus acidocaldarius]; 36471 Da (x * 63075 (flavoprotein subunit SdhA) + x * 36471 (iron-sulfur protein SdhB) + x * 32205 (subunit SdhC) + x * 14080 (subunit SdhD). Subunit SdhA and SdhB show characteristic sequence similarities to the succinate dehydrogenases and fumarate reductases of other organisms, while the SdhC and SdhD subunits, thought to form the membrane-anchoring domain, lack typical transmembrane alpha-helical regions present in all other succinate:quinone reductases and quinol:fumarate reductases) [Sulfolobus acidocaldarius]; 63075 Da (x * 63075 (flavoprotein subunit SdhA) + x * 36471 (iron-sulfur protein SdhB) + x * 32205 (subunit SdhC) + x * 14080 (subunit SdhD). Subunit SdhA and SdhB show characteristic sequence similarities to the succinate dehydrogenases and fumarate reductases of other organisms, while the SdhC and SdhD subunits, thought to form the membrane-anchoring domain, lack typical transmembrane alpha-helical regions present in all other succinate:quinone reductases and quinol:fumarate reductases) [Sulfolobus acidocaldarius]
Names used: succinate dehydrogenase (ambiguous) [Sulfolobus acidocaldarius]

Yang, X.; Yu, L.; Yu, C.A. Resolution and reconstitution of succinate-ubiquinone reductase from Escherichia coli (1997), J. Biol. Chem., 272, 9683-9689.
Organisms: Escherichia coli
Protein: succinate dehydrogenase
Substrates and products: succinate + ubiquinone -> fumarate + ubiquinol
Cofactors: cytochrome b (the isolated two-subunit membrane anchoring protein contains 35 nmol cytochrome b-556 per mg protein)
Inhibitors (-): 2-Thenoyltrifluoroacetone (50% inhibition at 3 mM)
Specific activity: 16 µmol/min/mg
Subunits: tetramer (1 * 64000 + 1 * 28000 + 1+ 14000 + 1 * 13000, SDS-PAGE)
Molecular weight: 13000 Da (1 * 64000 + 1 * 28000 + 1+ 14000 + 1 * 13000, SDS-PAGE); 28000 Da (1 * 64000 + 1 * 28000 + 1+ 14000 + 1 * 13000, SDS-PAGE); 64000 Da (1 * 64000 + 1 * 28000 + 1+ 14000 + 1 * 13000, SDS-PAGE)
Purification: using solubilization with polyoxyethylene-9-lauryl ether and column chromatography on DEAE-Sepharose CL-6B
Renaturation: the isolated enzyme is resolved into a reconstitutively active, two-subunit succinate dehydrogenase and a two-subunit membrane anchoring protein fraction by alkaline treatment in the presence of urea followed by DEAE-Sepharose CL-6B column chromatography, maximum reconstitution is obtained when the weight ratio of succinate dehydrogenase to the two-subunit membrane anchoring protein reaches 5.26

Yang, X.; Yu, L.; He, D.; Yu, C.A. The quinone-binding site in succinate-ubiquinone reductase from Escherichia coli. Quinone-binding domain and amino acid residues involved in quinone binding (1998), J. Biol. Chem., 273, 31916-31923.
Organisms: Escherichia coli
Protein: succinate dehydrogenase
Substrates and products: succinate + 3-azido-2-methyl-5-methoxy-6-geranyl-1,4-benzoquinone -> fumarate + 3-azido-2-methyl-5-methoxy-6-geranyl-1,4-benzoquinol (the succinate dehydrogenase C subunit is responsible for ubiquinone binding); succinate + ubiquinone -> fumarate + ubiquinol; succinate + ubiquinone-2 <=> fumarate + ubiquinol
KM: 0.0089 mM for ubiquinone-2 (S33C mutant); 0.009 mM for ubiquinone-2 (R19A and F20L mutants); 0.01 mM for ubiquinone-2 (S33T mutant); 0.0102 mM for ubiquinone-2 (T17A mutant); 0.0106 mM for ubiquinone-2 (H30A mutant); 0.0108 mM for ubiquinone-2 (wild-type and T23A mutant); 0.0114 mM for ubiquinone-2 (S33A mutant)
Specific activity: activities of wild-type and mutants, expressed in micromol of succinate oxidized/min/nmol of cytochrome b556
Variants: F20L (growth on succinate is essentially the same as the wild-type, electron transfer activity, the apparent Km value for Q2 and the amount of azido-Q incorporated into the succinate dehydrogenase C subunit are comparable with those of the complement reductase, Phe-20 is not involved in the Q binding); H30A (growth on succinate is essentially the same as the wild-type, electron transfer activity, the apparent Km value for Q2 and the amount of azido-Q incorporated into the succinate dehydrogenase C subunit are comparable with those of the complement reductase, His-30 is not involved in the Q binding); R19A (growth on succinate is essentially the same as the wild-type, electron transfer activity, the apparent Km value for Q2 and the amount of azido-Q incorporated into the succinate dehydrogenase C subunit are comparable with those of the complement reductase, Arg-19 is not involved in the Q binding); R31A (the mutation yield cells unable to grow aerobically in M9/succinate medium, the mutant has no activity, Arg-31 is a critical residue for succinate-Q-reductase); R31H (the mutation yield cells unable to grow aerobically in M9/succinate medium, the mutant has no activity, the guanidino group of arginine is critical for succinate-Q reductase activity); R31K (the mutation yield cells unable to grow aerobically in M9/succinate medium, the mutant has no activity, the guanidino group of arginine is critical for succinate-Q reductase activity, it occupies a much larger space than the primary amine of lysine, extends a longer distance, and may provide more chance for hydrogen bond formation, it may stabilize Q binding through pi-pi interactions between the guanidino group and the benzoquinone ring); S27A (the mutation yield cells unable to grow aerobically in M9/succinate medium, the mutant has no activity, Ser-27 is a critical residue for succinate-Q-reductase, it participates in a hydrogen bond at the Q-binding site of the C subunit); S27C (the mutation yield cells unable to grow aerobically in M9/succinate medium, the mutant has no activity, the size of the amino acid side chain at position 27 of C subunit is critical for Q binding); S27T (the mutation yield cells unable to grow aerobically in M9/succinate medium, the mutant has no activity, the size of the amino acid side chain at position 27 of C subunit is critical for Q binding); S33A (the mutant has retarded aerobic growth rate in succinate/M9 medium and it has 35% of the succinate-Q-reducase activity of complement enzyme, the apparent Km value of this mutant for Q2 is about the same as wild-type, the purified mutant protein has azido-Q uptake comparable with that of complement reductase, the mutation of Ser-33 to alanine may greatly reduce enzyme turnover without affecting the affinity for Q); S33C (the mutant has retarded aerobic growth rate in succinate/M9 medium and it has 44% of the succinate-Q-reducase activity of complement enzyme, the apparent Km value of this mutant for Q2 is about the same as wild-type, the purified mutant protein has azido-Q uptake comparable with that of complement reductase); S33T (the mutant has retarded aerobic growth rate in succinate/M9 medium and it has 88% of the succinate-Q-reducase activity of complement enzyme, the apparent Km value of this mutant for Q2 is about the same as wild-type, the purified mutant protein has azido-Q uptake comparable with that of complement reductase); T17A (growth on succinate is essentially the same as the wild-type, electron transfer activity, the apparent Km value for Q2 and the amount of azido-Q incorporated into the succinate dehydrogenase C subunit are comparable with those of the complement reductase, Thr-17 is not involved in the Q binding); T23A (the mutation yields cells capable of aerobic growth on M9/succinate medium at a rate slightly slower than that of complement strain, 40% decrease in the specific activity of the mutant to catalyze electron transfer from succinate to Q, apparent Km for Q2 is the same as that of complement reductase, Thr-23 may not be involved in Q binding)

Matsson, M.; Ackrell, B.A.C.; Cochran, B.; Hederstedt, L. Carboxin resistance in Paracoccus denitrificans conferred by a mutation in the membrane-anchor domain of succinate:quinone reductase (complex II) (1998), Arch. Microbiol., 170, 27-37.
Organisms: Bacillus subtilis, Escherichia coli, Paracoccus denitrificans
Protein: succinate dehydrogenase [Bacillus subtilis, Escherichia coli]; GenBank, Accession No. U31902 [Paracoccus denitrificans]
Natural substrates and products: membrane-bound enzyme of the citric acid cycle and the respiratory chain [Paracoccus denitrificans]; succinate + ubiquinone -> fumarate + ubiquinol [Paracoccus denitrificans, Bacillus subtilis, Escherichia coli]
Substrates and products: fumarate + naphthoquinol <=> succinate + naphthoquinone [Paracoccus denitrificans]; succinate + ubiquinone <=> fumarate + ubiquinol [Bacillus subtilis, Escherichia coli]; succinate + ubiquinone <=> fumarate + ubiquinol (determination of quinol:fumarate reductase activity using 2,3-dimethyl-1,4-naphthoquinol) [Paracoccus denitrificans]
Inhibitors (-): 2-Thenoyltrifluoroacetone [Escherichia coli]; 2-Thenoyltrifluoroacetone (inhibits both wild-type and carboxin-resistant enzymes, competitive inhibition with respect to quinone) [Paracoccus denitrificans]; 3'-bromo-carboxin (not inhibitory) [Bacillus subtilis, Escherichia coli]; 3'-bromo-carboxin (inhibits) [Paracoccus denitrificans]; 3'-fluoro-carboxin (not inhibitory) [Bacillus subtilis, Escherichia coli]; 3'-fluoro-carboxin (inhibits) [Paracoccus denitrificans]; 3'-n-butyl-carboxin (not inhibitory) [Bacillus subtilis, Escherichia coli]; 3'-n-butyl-carboxin (inhibits) [Paracoccus denitrificans]; carboxin (not inhibitory) [Bacillus subtilis, Escherichia coli]; carboxin (more than 90% inhibition in isolated membranes at high concentrations, the mutant enzyme is less sensitive than wild-type enzyme) [Paracoccus denitrificans]
KM: 0.014 mM for ubiquinone (mutant enzyme) [Paracoccus denitrificans]; 0.017 mM for ubiquinone (wild-type enzyme) [Paracoccus denitrificans]
kcat: 0.2 s-1 for naphthoquinol (mutant enzyme) [Paracoccus denitrificans]; 2 s-1 for naphthoquinol (wild-type enzyme) [Paracoccus denitrificans]; 10 s-1 for succinate (mutant enzyme) [Paracoccus denitrificans]; 260 s-1 for succinate (wild-type enzyme) [Paracoccus denitrificans]
Localisation: membrane [Paracoccus denitrificans, Bacillus subtilis, Escherichia coli]
Variants: B89G (succinate dehydrogenase D polypeptide, the mutation conferrs resistance to carboxin but not to thenoyltrifluoroacetone) [Paracoccus denitrificans]
Subunits: tetramer [Escherichia coli]; tetramer (1 * 65600 + 1 * 29600 + 1 * 14300 + 1 * 13900) [Paracoccus denitrificans]
Molecular weight: 13900 Da (1 * 65600 + 1 * 29600 + 1 * 14300 + 1 * 13900) [Paracoccus denitrificans]; 14300 Da (1 * 65600 + 1 * 29600 + 1 * 14300 + 1 * 13900) [Paracoccus denitrificans]; 29600 Da (1 * 65600 + 1 * 29600 + 1 * 14300 + 1 * 13900) [Paracoccus denitrificans]; 65600 Da (1 * 65600 + 1 * 29600 + 1 * 14300 + 1 * 13900) [Paracoccus denitrificans]
Storage: -20°C, in 10 mM MOPS-HCl, pH 7.4, 2-4% Thesit, 50% glycerol, stable for at least a few weeks [Paracoccus denitrificans]
Cloning: cloning of the succinate dehydrogenase CDAB operon from KTA4 mutant on plasmid in Escherichia coli [Paracoccus denitrificans]
Purification: using solubilization with Thesit, column chromatography on HiLoad 26/10 Q-Sepharose and gel filtration on a Sephacryl S-300 column [Paracoccus denitrificans]

Elbehti-Green, A.; Au, H.C.; Mascarello, J.T.; Ream-Robinson, D.; Scheffler, I.E. Characterization of the human SDHC gene encoding one of the integral membrane proteins of succinate-quinone oxidoreductase in mitochondria (1998), Gene, 213, 133-140.
Organisms: Homo sapiens
Protein: succinate dehydrogenase
Cofactors: the enzyme contains iron-sulfur centers
Localisation: mitochondrion (inner membrane)
Cloning: bovine cDNA for the CII-3 subunit of complex II cloned into pUC118, cloning of complete cDNA using sequence information from the bovine clone, mapping of the succinate dehydrogenase C gene

Yang, Y.; Xu, J.X.; Zhou, H.M. Inactivation of succinate-ubiquinone reductase in substrate mixture (1998), Int. J. Biochem. Cell Biol., 30, 1147-1152.
Organisms: Bos taurus
Protein: succinate dehydrogenase
Natural substrates and products: succinate dehydrogenase is a component of the respiratory chain and operates as a compulsory member of the Krebs cycle in mammals; succinate + ubiquinone -> fumarate + ubiquinol
Substrates and products: succinate + ubiquinone -> fumarate + ubiquinol (slow inactivation of the the enzyme in the substrate assay mixture containing different concentrations of substrates, succinate and 2,6-dichloroindophenol, the inactivation rate decreases with increasing concentration of succinate, the inactivation is 2,6-dichloroindophenol concentration independent)
Inhibitors (-): 2-Thenoyltrifluoroacetone (slows down the inactivation of the enzyme in the substrate assay mixture)
Specific activity: 29 µmol/min/mg
Source tissue: heart
Storage: room temperature, no loss of activity, for about 24 h

Maklashina, E.; Cecchini, G. Comparison of catalytic activity and inhibitors of quinone reactions of succinate dehydrogenase (Succinate-ubiquinone oxidoreductase) and fumarate reductase (Menaquinol-fumarate oxidoreductase) from Escherichia coli (1999), Arch. Biochem. Biophys., 369, 223-232.
Organisms: Escherichia coli
Protein: succinate dehydrogenase; fumarate reductase
Natural substrates and products: fumarate + menaquinol <=> succinate + menaquinone (fumarate reductase acts as part of an anaerobic respiratory chain); succinate dehydrogenase is a component of the respiratory chain and operates as a compulsory member of the Krebs cycle in mammals; succinate + ubiquinone <=> fumarate + ubiquinol
Substrates and products: fumarate + quinol <=> succinate + ubiquinone
Inhibitors (-): 2-(n-heptyl)-4-hydroxy-quinoline N-oxide (potent inhibitor of fumarate reductase, not inhibitory for succinate dehydrogenase); 2-alkyl-4,6-dinitrophenol-17; 2-alkyl-4,6-dinitrophenol-20; 2-alkyl-4,6-dinitrophenols (derivatives of 2-alkyl-4,6-dinitrophenols, competitive inhibitors of both succinate dehydrogenase and fumarate reductase); carboxin (inhibits the succinate dehydrogenase in the forward and reverse reaction); malonate (inhibits both succinate dehydrogenase and fumarate reductase); menaquinone-1 (competitive inhibitor of the succinate oxidation reaction of succinate dehydrogenase); Pentachlorophenol (competitive inhibitor of both succinate dehydrogenase and fumarate reductase); ubiquinol-2 (competitive inhibitor of the fumarate reduction reaction of fumarate reductase)
Ki: 0.000075 mM for 2-(n-heptyl)-4-hydroxy-quinoline N-oxide (fumarate reductase, succinate oxidation reaction); 0.0002 mM for 2-(n-heptyl)-4-hydroxy-quinoline N-oxide (fumarate reductase, fumarate reduction reaction); 0.0013 mM for 2-alkyl-4,6-dinitrophenol-17 (fumarate reductase, succinate oxidation reaction); 0.0015 mM for 2-alkyl-4,6-dinitrophenol-20 (fumarate reductase, succinate oxidation reaction); 0.002 mM for 2-alkyl-4,6-dinitrophenol-17 (fumarate reductase, fumarate reduction reaction); 0.002 mM for 2-alkyl-4,6-dinitrophenol-20 (fumarate reductase, fumarate reduction reaction); 0.012 mM for menaquinone-1 (succinate dehydrogenase, succinate oxidation reaction); 0.013 mM for Pentachlorophenol (succinate dehydrogenase, succinate oxidation reaction); 0.015 mM for ubiquinol-2 (fumarate reductase, fumarate reduction reaction); 0.017 mM for 2-alkyl-4,6-dinitrophenol-17 (succinate dehydrogenase, succinate oxidation reaction); 0.017 mM for Pentachlorophenol (succinate dehydrogenase, fumarate reduction reaction); 0.019 mM for 2-alkyl-4,6-dinitrophenol-20 (succinate dehydrogenase, succinate oxidation reaction); 0.023 mM for Pentachlorophenol (fumarate reductase, succinate oxidation reaction); 0.03 mM for carboxin (succinate dehydrogenase, succinate oxidation reaction); 0.035 mM for carboxin (succinate dehydrogenase, fumarate reduction reaction); 0.037 mM for Pentachlorophenol (fumarate reductase, fumarate reduction reaction)
KM: succinate-quinone and quinol-fumarate reductase reaction of succinate dehydrogenase and fumarate reductase
kcat: succinate-quinone and quinol-fumarate reductase reaction of succinate dehydrogenase and fumarate reductase
Localisation: membrane
pH optimum: 7.4-7.8 (for both succinate dehydrogenase and fumarate reductase)
Purification: of both succinate dehydrogenase and fumarate reductase using solubilization with Thesit and DEAE fast-flow chromatography